The Poliovirus 2B Viroporin (2B Viroporin) Family (TC 1.A.85)

Transporter Classification Database family. Class 1: Channels/Pores; subclass 1.A: α-Type Channels. 10 transport systems.

1.A.85.1.1  The human poliovirus 2B viroporin (from the polyprotein). The 97 residue 2B viroporin consists of residues 1031-1127 in the polyprotein. in vitro and in vivo translation-glycosylation compatible with the translocon-mediated insertion of the 2B product into the ER membrane as a double-spanning integral membrane protein with an N-/C-terminal cytoplasmic orientation has been reported (Agirre et al. 2008; Martínez-Gil et al. 2011). The in vitro translation of several truncated versions of the 2B protein suggests that the two hydrophobic regions cooperate to insert into the ER-derived microsomal membranes. The 3A viroporin of poliovirus transports monovalent cations (Hyser and Estes 2015).
  Example: 2B viroporin of Human poliovirus 1 (Q9Q280) [Enteroviruses]
  Substrates: monoatomic monocation
  Protein: Q9Q280 - Enterovirus polypeptide - Human poliovirus 1 - Cell outer membrane / Multi-pass membrane protein
  PMIDs: 10600590, 2555183
  Pfam: PF08727, PF00548, PF02226, PF00947, PF01552, PF00680, PF00073, PF00910

1.A.85.1.2  2B protein (99 aas) derived from the polyprotein of human coxsackie virus (Patargias et al., 2009).
  Example: B2 capsid protein of the human coxsackie virus. (Q5MP79) [Enteroviruses]
  Substrates: molecule
  Protein: Q5MP79 - Capsid protein - Human coxsackievirus B1
  PMIDs: 16175336, 16732477
  Pfam: PF00073

1.A.85.1.3  Echovirus E30 polyprotein (128 aas; fragment). An intracellular (endomembrane) pore-forming peptide toxin which induces membrane permeability due to two consecutive hydrophobic segments that may form an α-helix-turn-α-helix hairpin membrane anchor that provides the basis for oligomeric pore formation (Sánchez-Martínez et al. 2012). This protein is derived from the Coxsackle virus B2 protein of 2187 aas (Q9YLG5) and may interact with a Ryanodine receptor (Schilling et al. 2013).
  Example: Polyprotein, including the 100 aa viroporin of human enterovirus (echovirus E30) [Picornaviruses]
  Substrates: molecule
  Protein: Q91QV6 - Polyprotein - Echovirus E30

1.A.85.1.4  Polyprotein of 2333 aas (includes the viroporin peptide, NS2B). Viroporin activity for the NS2B protein has been demonstrated (Ao et al. 2015).
  Example: Viroporin-containing polyprotein of foot-and-mouth disease virus
  Substrates: molecule
  Protein: P03308 - Genome polyprotein - Foot-and-mouth disease virus (isolate Bovine/United Kingdom/A12Valle119/1932 serotype A) (FMDV) - 2 TMS - Host cytoplasmic vesicle membrane / Peripheral membrane protein / Cytoplasmic side
  Structures: 1BCV

1.A.85.1.5  Rat picornavirus 2B protein of 116 as and 2 TMSs, a membrane active peptide (Sánchez-Martínez et al. 2012).
  Example: 2B protein of rat picornavirus
  Substrates: molecule
  Protein: AIU36188

1.A.85.1.6  The genome polyprotein of 2292 aas encoding the viroporin of Encephalomyocarditis virus (Ito et al. 2012).
  Example: Polyprotein of Encephalomyocarditis virus
  Substrates: molecule
  Protein: P17594 - Genome polyprotein - Encephalomyocarditis virus (strain emc-d diabetogenic) - Host cytoplasmic vesicle membrane / Peripheral membrane protein / Cytoplasmic side

1.A.85.1.7  Human rhinovirus 1A 2B protein of 2157 aas
  Example: 2B of human rhionvirus 1A
  Substrates: molecule
  Protein: P23008 - Genome polyprotein - Human rhinovirus 1A (HRV-1A) - Host cytoplasmic vesicle membrane / Peripheral membrane protein / Cytoplasmic side
  Structures: 1AYM, 1AYN, 1R1A, 2HWD, 2HWE, 2HWF

1.A.85.1.8  The Viroporin, protein 2B, of 154 aas and 3 TMSs where TMS 2 provides the channel activity. Transports cations, Ca2+ and small molecules (Gladue et al. 2018). Present within the Polyprotein of 2332 aas.
  Example: Poly protein of foot-and-mouth disease virus (FMDV)
  Substrates: calcium ion, cation
  Protein: P03305 - Genome polyprotein - Foot-and-mouth disease virus serotype O (FMDV) - 2 TMS - Host cytoplasm
  Structures: 1QMY, 1QOL, 1QQP, 2JQF, 2JQG, 4QBB, 6FFA

1.A.85.1.9  Nonstructural protein, NS2B, partial of 122 aas and 2 TM
  Example: Viruses Orthornavirae, Pisuviricota NS2B of Encephalomyocarditis virus
  Protein: NP_740407.1 - protein 2B - Encephalomyocarditis virus

1.A.85.1.10  
  Protein: P03300 - Genome polyprotein - Poliovirus type 1 (strain Mahoney)